Dbp (MGI:MGI:94866)
GO-CAM causal activity model. Organism: Mus musculus.

Annotated activities:
- Dbp acts causally upstream of or within circadian rhythm [author statement supported by traceable reference: PMID 12024206]
- Dbp acts causally upstream of or within regulation of DNA-templated transcription [author statement supported by traceable reference: PMID 12024206]